# Cellobiose + H2O <=> 2 D-Glucose
KEGG reaction R06104

Equation:
Cellobiose + H2O <=> 2 D-Glucose

Compounds:
  H2O (C00001, H2O)
  D-Glucose (C00031, C6H12O6)

Enzymes:
  glucan 1,4-beta-glucosidase (EC 3.2.1.74)

Comment:
  Same as: R00306
